MNXR97454: Dehypoxanthinylfutalosine cyclase

Reaction: 2 5'-deoxyadenosine + 2 Flavodoxin semi oxidized + cyclic dehypoxanthinylfutalosinate + 2 L-methionine = 2 S-adenosyl-L-methionine + dehypoxanthine futalosine + 2 Flavodoxin reduced
Not balanced or not checked.

The same reaction in each source database:
- BiGG DHXFUTC (Dehypoxanthinylfutalosine cyclase): 2 5'-Deoxyadenosine + 2 Flavodoxin semi oxidized + 2 L-Methionine + Cyclic de-hypoxanthine futalosine = 2 S-Adenosyl-L-methionine + 2 Flavodoxin reduced + De-hypoxanthine futalosine
